A glycan

[Properties]
* Mass: 370.3
* Composition: (GlcA)2

This glycan is Glycyrrhizin.
KEGG glycan G00301
Also called: Licorice-saponin; Yunganoside; (GlcA)2

[Comment]
* Same as: C04354

[Cross-references]
* CCSD
* :
* 1026
* 1033
* 1457
* 1476
* 1484
* 1489
* 1699
* 26969
* 28043
* 28044
* 28767
* 30668
* 31074
* 31076
* 31077
* 33982
* 33999
* 34001
* 34002
* 34004
* 34006
* 34007
* 34008
* 34009
* 34012
* 34078
* 37531
* 37532
* 37535
* 37536
* 37539
* 37540
* 38803
* 38804
* 38805
* 43092
* 46245
* 48478
* GlyTouCan:
* G91613HH
* JCGGDB:
* JCGG-STR007992
